PLCL2 (phospholipase C-like 2)
Signalling relations curated in SPIKE. Organism: Homo sapiens.

- Interacts with: PPP1CA (IP) [PMID 15231748, 16189514]; DSCAML1 (Y2H) [PMID 12421765]